Pathway figure: Suggestive mechanism of direct carcinogenic effects of HIV-1 proteins
Paper: Oncogenic Effects of HIV-1 Proteins, Mechanisms Behind. Maria Isaguliants, et al. Cancers (Basel). 2021 Jan;13(2):305. PMC7830613, F3

Caption: Suggestive mechanism of direct carcinogenic effects of HIV-1 proteins. HIV-1 infected cells express and release gp120, Tat, Nef, p17, RT, each capable of the induction of oxidative stress. (1) p17 may trigger the production of ROS through binding of redox active metal ions by its amyloidogenic assemblies []. (2) Nef may indirectly activate NADPH oxidase by activating the Vav/Rac/p21-activated kinase (PAK) signaling pathway involved in phagocytic NADPH oxidase activation and produce peroxynitrite []. (3) Tat induces oxidative action through several independent mechanisms via NADPH oxidase, spermine oxidase (SMO) induction and mitochondrial dysfunction []. (4) RT induces ROS through unknown mechanisms. There is ROS –dependent activation of the Twist [], which regulates the expression of Nrf2, which stimulating the expression of antioxidant enzymes (HO1, Nqol1). In addition, the Twist regulates the expression of the Snail. Both transcription factors, Twist and Snail, are involved in epithelial to mesenchymal transduction (EMT). (5) Gp120 increases free radical production from monocyte-derived macrophages (MDM) inducing nitrogen oxide (NO). In astrocytes (AS), it enhances ROS production by several parallel mechanisms: via cytochrome P450 2E1 (CYP2E1), NOX2 and NOX4, and the Fenton-Weiss-Haber reaction. Multidrug resistance proteins (Mrps) involved in cellular defense against oxidative stress. Mrp4 (isoform of Mrp) involved in the regulation of ROS and it acts against ROS []. In neuroblastoma cells (NB) gp120 was shown to induce proline oxidase that produces pyroline-5-carboxylate with a concomitant generation of ROS []. Production of ROS, which damage of bystander cells inducing oxidative damage of DNA, proteins and lipids, apoptosis and inflammation. DNA damage drives genomic instability and promotes transformation of healthy cells, and propagation and dissemination of malignant cells []. Arrows indicate: purple arrows—secretion/entering the intercellular space; black arrows—relationships and interactions; red arrows—production of ROS; blue arrows—oxidative stress response. Text above arrows designates the processes leading to the production of ROS, and text below the arrows, forms of ROS.
